A lipid-related gene of Arabidopsis thaliana (LIPID MAPS Proteome Database).

EC Number: 2.3.1.75
Catalytic Activity: Acyl-CoA + a long-chain alcohol = CoA + a long-chain ester.
Function: Catalyzes the final step in the synthesis of long-chain linear esters (waxes). {ECO:0000250}.
Similarity: Belongs to the wax synthase family. {ECO:0000305}.
Subcellular Location: Membrane {ECO:0000305}; Multi-pass membrane protein {ECO:0000305}.
BioCyc pathways: cuticular wax biosynthesis; wax esters biosynthesis I
GO function: long-chain-alcohol O-fatty-acyltransferase activity (IEA)
GO process: lipid metabolic process (IEA)
GO component: integral component of membrane (IEA)
Domains: Wax synthase

Together, these records describe AT5G55350, putative long-chain-alcohol O-fatty-acyltransferase 4 (Arabidopsis thaliana).